# Uncharacterized protein YjeA (poxA, b4155, UniProt P0A8N7); also called GX

Organism: Escherichia coli K-12 MG1655
EC: 6.3.2.-
General function: Involved in nucleotide binding
Specific function: With YjeK might be involved in the post-translational modification of elongation factor P (EF-P)

## Reactions
Adenosine triphosphate + L-Lysine + tRNA(Lys) <=> Adenosine monophosphate + Pyrophosphate + L-Lysyl-tRNA

## Pathways
Aminoacyl-tRNA biosynthesis (ec00970)

## Metabolites
Adenosine monophosphate; Adenosine triphosphate; L-Lysine; L-Lysyl-tRNA; Pyrophosphate

## Gene Ontology
Component: cell part; cytoplasm; intracellular part
Function: adenyl nucleotide binding; adenyl ribonucleotide binding; aminoacyl-tRNA ligase activity; ATP binding; binding; catalytic activity; ligase activity; ligase activity, forming aminoacyl-tRNA and related compounds; ligase activity, forming carbon-oxygen bonds; lysine-tRNA ligase activity; nucleoside binding; nucleotide binding; purine nucleoside binding
Process: biosynthetic process; cellular macromolecule biosynthetic process; cellular macromolecule metabolic process; lysyl-tRNA aminoacylation; macromolecule biosynthetic process; macromolecule metabolic process; metabolic process; ncRNA metabolic process; RNA metabolic process; translation; tRNA aminoacylation; tRNA aminoacylation for protein translation; tRNA metabolic process

## References
PMID 20070887, PMID 9278503, PMID 7610040, PMID 6286595, PMID 7037404, PMID 2668951, PMID 16738553, PMID 1761227